2-N-Undecyltetrahydrothiophene
KEGG compound C11082
Also called: UTHT

Properties
Formula: C15H30S
Exact mass: 242.2068
Mol weight: 242.4637

Cross-references
CAS: 85438-98-8
PubChem: 13264
ChEBI: 1221
NIKKAJI: J2.788.528D
